YNCG0005W (SGD:S000006621)
GO-CAM causal activity model. Organism: Saccharomyces cerevisiae S288C.

Annotated activities:
- YNCG0005W acts in mitochondrial translation [mutant phenotype: PMID 17560369]
- YNCG0005W acts in translational elongation [curator inference: PMID 9023104]
- YNCG0005W has triplet codon-amino acid adaptor activity [mutant phenotype: PMID 17560369]
Other statements:
- YNCG0005W (located in cytosol) [direct assay: PMID 8915539]
- YNCG0005W (located in mitochondrion) [direct assay: PMID 8915539]